Kamiheiisan
KEGG drug D09060

Properties
* Component: (Atractylodes lancea rhizome | Atractylodes rhizome), Magnolia bark, Citrus unshiu peel, Glycyrrhiza, Ginger, Jujube, Medicated leaven, Hordei fructus germinatus, Crataegi fructus

Efficacy
* Anti-inflammatory, Digestant, Stomachic

Classification
* Classification of Japanese OTC drugs > Kampo preparations > 78 Kampo formulas (210 formulas)
* Risk category of Japanese OTC drugs > Second-class OTC drugs > TCM formulas > Kamiheiisan
* Traditional Chinese Medicine in Japan > Formulas > Formulas for stomach > Formulas for abdominal distension treatment
* Traditional Chinese Medicine in Japan > Formulas > Formulas for dampness > Formulas for resolving dampness

Cross-references
* PubChem: 96025741
